YOS9 (SGD:S000002464)
Organism: Saccharomyces cerevisiae S288C
Type: Gene Ontology causal activity model

Annotated activities:
- YOS9 acts in ERAD pathway [PMID 16168372]
- YOS9 acts in retrograde protein transport, ER to cytosol [PMID 24292014]
- YOS9 acts in endoplasmic reticulum unfolded protein response [PMID 22298424]
- YOS9 acts in ubiquitin-dependent glycoprotein ERAD pathway [PMID 19124653]
- YOS9 has oligosaccharide binding [PMID 19111666]
Other statements:
- YOS9 (located in endoplasmic reticulum lumen) [PMID 16168371]
- YOS9 (located in endoplasmic reticulum) [PMID 26928762]
- YOS9 (part of Hrd1p ubiquitin ligase ERAD-L complex) [PMID 16873066]
- YOS9 (part of luminal surveillance complex) [PMID 16873065]